L-histidine biosynthesis in Staphylococcus saprophyticus subsp. saprophyticus (strain ATCC 15305 / DSM 20229 / NCIMB 8711 / NCTC 7292 / S-41)

Class: Amino-acid biosynthesis

Sub-pathway: L-histidine from 5-phospho-alpha-D-ribose 1-diphosphate
Step 1 of 9: ATP phosphoribosyltransferase, gene hisG (SSP0430), UniProt Q4A043, EC 2.4.2.17
  1-(5-phospho-beta-D-ribosyl)-ATP + diphosphate = 5-phospho-alpha-D-ribose 1-diphosphate + ATP [RHEA:18473]
  Location: Cytoplasm
  Function: Catalyzes the condensation of ATP and 5-phosphoribose 1-diphosphate to form N'-(5'-phosphoribosyl)-ATP (PR-ATP). Has a crucial role in the pathway because the rate of histidine biosynthesis seems to be controlled primarily by regulation of HisG enzymatic activity.
  Evidence for the pathway: by sequence model
Step 4 of 9: 1-(5-phosphoribosyl)-5-[(5-phosphoribosylamino)methylideneamino] imidazole-4-carboxamide isomerase, gene hisA (SSP0425), UniProt Q4A048, EC 5.3.1.16
  1-(5-phospho-beta-D-ribosyl)-5-[(5-phospho-beta-D-ribosylamino)methylideneamino]imidazole-4-carboxamide = 5-[(5-phospho-1-deoxy-D-ribulos-1-ylimino)methylamino]-1-(5-phospho-beta-D-ribosyl)imidazole-4-carboxamide [RHEA:15469]
  Location: Cytoplasm
  Evidence for the pathway: by sequence model
Step 5 of 9: Imidazole glycerol phosphate synthase subunit HisF, gene hisF (SSP0424), UniProt Q4A049, EC 4.3.2.10
  5-[(5-phospho-1-deoxy-D-ribulos-1-ylimino)methylamino]-1-(5-phospho-beta-D-ribosyl)imidazole-4-carboxamide + L-glutamine = D-erythro-1-(imidazol-4-yl)glycerol 3-phosphate + 5-amino-1-(5-phospho-beta-D-ribosyl)imidazole-4-carboxamide + L-glutamate + H(+) [RHEA:24793]
  Location: Cytoplasm
  Evidence for the pathway: by sequence model
Step 5 of 9: Imidazole glycerol phosphate synthase subunit HisH, gene hisH (SSP0426), UniProt Q4A047, EC 4.3.2.10, 3.5.1.2
  5-[(5-phospho-1-deoxy-D-ribulos-1-ylimino)methylamino]-1-(5-phospho-beta-D-ribosyl)imidazole-4-carboxamide + L-glutamine = D-erythro-1-(imidazol-4-yl)glycerol 3-phosphate + 5-amino-1-(5-phospho-beta-D-ribosyl)imidazole-4-carboxamide + L-glutamate + H(+) [RHEA:24793]
  L-glutamine + H2O = L-glutamate + NH4(+) [RHEA:15889]
  Location: Cytoplasm
  Evidence for the pathway: by sequence model
Step 6 of 9: Imidazoleglycerol-phosphate dehydratase, gene hisB (SSP0427), UniProt Q4A046, EC 4.2.1.19
  D-erythro-1-(imidazol-4-yl)glycerol 3-phosphate = 3-(imidazol-4-yl)-2-oxopropyl phosphate + H2O [RHEA:11040]
  Location: Cytoplasm
  Evidence for the pathway: by sequence model
Step 7 of 9: Histidinol-phosphate aminotransferase, gene hisC (SSP1995), UniProt Q49VS0, EC 2.6.1.9
  L-histidinol phosphate + 2-oxoglutarate = 3-(imidazol-4-yl)-2-oxopropyl phosphate + L-glutamate [RHEA:23744]
  Cofactors: pyridoxal 5'-phosphate
  Evidence for the pathway: by sequence model
Step 9 of 9: Histidinol dehydrogenase, gene hisD (SSP0429), UniProt Q4A044, EC 1.1.1.23
  L-histidinol + 2 NAD(+) + H2O = L-histidine + 2 NADH + 3 H(+) [RHEA:20641]
  Cofactors: Zn(2+)
  Function: Catalyzes the sequential NAD-dependent oxidations of L-histidinol to L-histidinaldehyde and then to L-histidine.
  Evidence for the pathway: by sequence model
